A KEGG ortholog group

[Pathways]
beta-Lactam resistance (map01501)

[Modules]
beta-Lactam resistance, Bla system (M00627)

[Functional classification]
KEGG Orthology (KO) > Brite Hierarchies > Protein families: genetic information processing > Transcription factors
KEGG Orthology (KO) > Brite Hierarchies > Protein families: signaling and cellular processes > Antimicrobial resistance genes
Transcription factors > Prokaryotic type > Helix-turn-helix > Other families
Antimicrobial resistance genes > Gene sets > beta-Lactam resistance modules > beta-Lactam resistance, Bla system

The ortholog described above: BlaI family transcriptional regulator, penicillinase repressor
KEGG ortholog K02171
Symbol: blaI

[Genes in model organisms]
Mycobacterium tuberculosis H37Rv: blaI

[Cross-references]
COG: COG3682

[References]
Amoroso A et al. A peptidoglycan fragment triggers beta-lactam resistance in Bacillus licheniformis. PLoS Pathog 8:e1002571 (2012) doi:10.1371/journal.ppat.1002571
Melckebeke HV et al. Solution structural study of BlaI: implications for the repression of genes involved in beta-lactam antibiotic resistance. J Mol Biol 333:711-20 (2003) doi:10.1016/j.jmb.2003.09.005
Sala C et al. Genome-wide regulon and crystal structure of BlaI (Rv1846c) from Mycobacterium tuberculosis. Mol Microbiol 71:1102-16 (2009) doi:10.1111/j.1365-2958.2008.06583.x
